Pathway figure: The meiotic recombination pathway
Paper: Mechanism and Regulation of Meiotic Recombination Initiation. Isabel Lam, et al. Cold Spring Harb Perspect Biol. 2015 Jan;7(1):a016634. PMC4292169, F1
Candidate Homo sapiens genes, from OCR of the figure and alias matching: SPO11, MRE11, EXO1

Caption: The meiotic recombination pathway. A segment of one sister chromatid from each homolog (black, gray) is shown. Spo11 (ovals) catalyzes DSB formation, in association with partner proteins. Endonucleolytic cleavage on either side of the DSB (black arrowheads) releases Spo11 covalently attached to a short oligonucleotide. The DNA ends undergo 5′-to-3′ resection. A 3′ ssDNA tail invades a homologous duplex DNA and initiates repair synthesis. Repair can proceed by either a double Holliday junction (dHJ) pathway, or synthesis-dependent strand annealing (SDSA). In the dHJ pathway, the second end of the DSB is captured to form a dHJ, and its resolution primarily gives rise to crossover recombinants. Only one cleavage pattern for dHJ resolution is shown (gray arrowheads). In SDSA, the invading 3′ strand is displaced after DNA synthesis and reanneals to the other 3′ end of the DSB, followed by further DNA synthesis and nick ligation, ultimately giving rise to noncrossover recombinant products.
